A compound

Properties:
- Formula: C21H29NO
- Exact mass: 311.2249
- Mol weight: 311.46

The compound described above: Biperiden
KEGG compound C07941

Comment:
- Same as: D00779

Cross-references:
- CAS: 514-65-8
- PubChem: 10143
- NIKKAJI: J2.059A
